Nifurdazil (USAN/INN)
KEGG drug D05161

## Properties
Formula: C10H12N4O5
Exact mass: 268.0808
Mol weight: 268.23

## Efficacy
Antibacterial

## Class
Antibacterial
DG01553  5-Nitrofuran antibacterial

## Classification
Drug groups > Antibacterial > DG01553  5-Nitrofuran antibacterial
Antimicrobials > Antibacterials > Bactericidal action > 5-Nitrofurans

## Comment
5-Nitrofuran derivative

## Cross-references
CAS: 5036-03-3
PubChem: 47206885
LigandBox: D05161
NIKKAJI: J2.226H
